Caption: FoxO proteins employ multiple signal transduction pathways that affect cell proliferation, survival and immune system function. Post-translational modification of FoxO proteins involves pathways associated with phosphorylation, acetylation and ubiquitylation. The serine-threonine kinase protein kinase B (Akt) can prevent cellular apoptosis through the phosphorylation of FoxO proteins. Post-translational phosphorylation (p) of FoxO proteins will maintain FoxO transcription factors in the cytoplasm by association with 14-3-3 proteins and prevent the transcription of pro-apoptotic target genes. During FoxO protein activation, FoxOs can prevent inflammatory cell activation through the inhibition of nuclear factor-κB (NFκB). FoxO proteins can lead to apoptotic death pathways that involve mitochondrial (Mito) release of cytochrome c (Cyto c) and caspase activation through a Fas-mediated ligand (Fas L) death pathway, tumor-necrosis-factor-related apoptosis-inducing ligand (TRAIL), BH3-only proteins Noxa and Bim, or p53. Cell cycle inhibition that blocks tumor growth through FoxO protein activation can rely upon c-myc, p27 and NFκB. FoxO proteins may influence inflammatory cell activation through phosphatidylserine (PS) externalization on cells.
Paper: Clever cancer strategies with FoxO transcription factors. Kenneth Maiese, et al. Cell Cycle. ;7(24):3829-3839. PMC2630379, F2
Pathway figure: FoxO proteins employ multiple signal transduction pathways that affect cell proliferation, survival and immune system function
